Pathway figure: Functional diagram of the calcium-calmodulin kinase/histone deacetylase 4/5 signaling pathway (according to Liu et al
Paper: From Slow to Fast: Hypogravity-Induced Remodeling of Muscle Fiber Myosin Phenotype. B. S. Shenkman. Acta Naturae. 2016 Oct-Dec;8(4):47-59. PMC5199206, Fig. 4
Automatic matches of the figure's words to Homo sapiens gene names (unchecked): CAMK1G, CAMK4, CAMK1D, SIRT3, HDAC1, SIRT5, SIRT4, SIRT1, SIRT2, MEF2C, MEF2D, HDAC5, MEF2A, HDAC8, HDAC11, MEF2B, HDAC3, CAMK1, HDAC6, HDAC4, CAMK2A, SIRT7, SIRT6, CAMK2B, HDAC10, CAMK2G, HDAC9, HDAC7, HDAC2, CAMK2D

Caption: Functional diagram of the calcium-calmodulin kinase/histone deacetylase 4/5 signaling pathway (according to Liu et al. [], revised). HDAC – histone deacetylase, CaMK – calcium-calmodulin kinase, MEF-2 – transcription factor (myocyte enhancement factor).
